Organism: Pseudomonas aeruginosa PAO1
Location: Cytoplasmic
General function: metabolic process, biosynthetic process
Specific function: catalytic activity, hydrolase activity, acting on ester bonds

Protein: probable non-ribosomal peptide synthetase (PA3327)